MNXR95595: 1-acylglycerol-3-phosphate O-acyltransferase 1 (C18:1,C18:2)

Reaction: Phosphatidic acid (homo sapiens, C18:1, C18:2) + CoA = Lysophosphatidic acid (homo sapiens, C18:1) + (9Z,12Z)-octadecadienoyl-CoA
Not balanced or not checked.

The same reaction in each source database:
- BiGG AGPAT1_18_1_18_4 (1-acylglycerol-3-phosphate O-acyltransferase 1 (C18:1,C18:2)): Coenzyme A + Phosphatidic acid (homo sapiens, C18:1, C18:2) = Linoleic coenzyme A + Lysophosphatidic acid (homo sapiens, C18:1)
